Relations of Homo sapiens H2BC27P in Comparative Toxicogenomics Database, through Pathway Commons

H2BC27P is affected by bisphenol A [PMID 29275510].